# FAM83H
Type: protein
Organism: Homo sapiens
Identifier: Q6ZRV2
Protein name: Scaffolding CK1 anchoring protein H

Targets:
1. FAM83H up-regulates the quantity of CSNK1A1 by binding. PMID 29789297
2. FAM83H up-regulates the quantity of CSNK1A1L by binding. PMID 29789297
3. FAM83H up-regulates the quantity of CSNK1D by binding. PMID 29789297
4. FAM83H up-regulates the quantity of CSNK1E by binding. PMID 29789297